An enzyme

Reaction:
- CDP-ethanolamine + L-serine = CMP + L-serine-phosphoethanolamine

Reactions in KEGG:
- CDP-ethanolamine + L-Serine <=> CMP + L-Serine-phosphoethanolamine (R02563)

Substrates:
- CDP-ethanolamine; L-serine

Products:
- CMP; L-serine-phosphoethanolamine

Pathways:
- Glycerophospholipid metabolism (map00564)

This enzyme is serine-phosphoethanolamine synthase.
EC 2.7.8.4
Class: Transferases > Transferring phosphorus-containing groups > Transferases for other substituted phosphate groups
Systematic name: CDP-ethanolamine:L-serine ethanolamine phosphotransferase
Also called: serine ethanolamine phosphate synthetase; serine ethanolamine phosphodiester synthase; serine ethanolaminephosphotransferase; serine-phosphinico-ethanolamine synthase; serinephosphoethanolamine synthase

History:
- EC 2.7.8.4 created 1972, modified 1976

References:
- Allen AK and Rosenberg H. The mechanism of action and some properties of serine ethanolamine phosphate synthetase. Biochim Biophys Acta 151:504-19 (1968) PMID:5636380
